OptFlux repository model iCyp752: Vitamin B6 metabolism
Organism: an organism that the file does not name
5 reactions and 4 genes.
The model file names no subsystems; reactions are grouped by the subsystem or pathway that their identifiers have in BiGG, VMH, KEGG or MetaCyc, so a group may be only a fragment of its pathway.

1. Pyridoxamine-5'-phosphate:oxygen oxidoreductase (deaminating), EC 1.4.3.5
   H2O + O2 + Pyridoxamine phosphate → NH3 + H2O2 + Pyridoxal phosphate  (cytosol)
   Genes: PCC8801_0930

2. Pyridoxine 5-phosphate:oxygen oxidoreductase (deaminating), EC 1.4.3.5
   O2 + Pyridoxine phosphate ⇌ H+ + H2O2 + Pyridoxal phosphate  (cytosol)
   Genes: PCC8801_0930

3. D-erythrose 4-phosphate:NAD+ oxidoreductase, EC 1.2.1.72
   H2O + NAD + D-Erythrose4-phosphate ⇌ NADH + 2 H+ + 4-Phosphoerythronate  (cytosol)
   Genes: PCC8801_1679

4. NAD-dependent threonine 4-phosphate dehydrogenase, EC 1.1.1.262
   NAD + 4-(Phosphonooxy)-threonine → NADH + H+ + 2-Amino-3-oxo-4-phosphonooxybutyrate  (cytosol)
   Genes: PCC8801_3575

5. pyridoxine 5'-phosphate synthase, EC 2.6.99.2
   1-deoxy-D-xylulose5-phosphate + 3-Amino-2-oxopropyl phosphate ⇌ 2 H2O + 2 H+ + Phosphate + Pyridoxine phosphate  (cytosol)
   Genes: PCC8801_4015